N-(4-tert-butylphenyl)-4-(3-chloropyridin-2-yl)tetrahydropyrazine-1(2H)-carboxamide
Canis lupus familiaris, Comparative Toxicogenomics Database, MeSH C475772

Interactions in context:
- N-(4-tert-butylphenyl)-4-(3-chloropyridin-2-yl)tetrahydropyrazine-1(2H)-carboxamide inhibits the reaction [[icilin results in increased activity of TRPM8 protein] which results in increased transport of Calcium] (PMID 16386244)
- N-(4-tert-butylphenyl)-4-(3-chloropyridin-2-yl)tetrahydropyrazine-1(2H)-carboxamide inhibits the reaction [[Menthol results in increased activity of TRPM8 protein] which results in increased transport of Calcium] (PMID 16386244)
- N-(4-tert-butylphenyl)-4-(3-chloropyridin-2-yl)tetrahydropyrazine-1(2H)-carboxamide inhibits the reaction [[mustard oil results in increased activity of TRPM8 protein] which results in increased transport of Calcium] (PMID 16386244)
